Akap2: innate immunity interactions
Curated in InnateDB. Organism: Mus musculus.

- Eed interacts with Akap2 (physical association). coimmunoprecipitation, stem cell, embryo, PMID 24457600; affinity chromatography technology, PMID 24457600